Odorant family 13
Organism: Homo sapiens
Source: GPCRdb, subfamily

Members (13):
1. OR13A1, OR13C2, OR13C3, OR13C4, OR13C5, OR13C7, OR13C8, OR13C9, OR13D1, OR13F1, OR13G1, OR13H1, OR13J1